Automatic matches of the figure's words to Homo sapiens gene names (unchecked): EGFR, ATM, IFNR

Caption: A potential mechanism of radiation-induced abscopal effect. Radiation triggers the release of nuclear DNA into the cytoplasm, and cGAS can recognize the damaged DNA and activate the cGAS-STING pathway to induce the secretion of IFN-I that can bind to the cell surface receptor INFR to activate the axis of Janus kinase/signal transducer and activator of transcription/interferon regulatory factor (JAK/STAT/IRF). Meanwhile, the DNA damage also stimulates the ATM/ATR/Chk1 signaling followed by the STAT-IRF pathway. The phosphorylated STAT/IRF complex can be translocated to the nucleus and targets the promoter of PD-L1 to boost the expression of PD-L1. Alternatively, the expression of PD-L1 is upregulated by EGFR receptor activation through JAK/STAT signaling upon radiation. The combination of anti-PD-L1 and PD-L1 breaks the connection between PD-L1 and PD-1, making tumor cells unable to escape from the immune supervision of T cells. Abbreviations: cGAS, cyclic GMP-AMP synthase; STING, stimulator of interferon genes; IFN-I, type I interferon; PD-L1, programmed death ligand 1; EGFR, epidermal growth factor receptor.
Paper: Radiotherapy-Mediated Immunomodulation and Anti-Tumor Abscopal Effect Combining Immune Checkpoint Blockade. Xinrui Zhao, et al. Cancers (Basel). 2020 Oct;12(10):2762. PMC7600068, F2
Pathway figure: Potential mechanism of radiation-induced abscopal effect
